Carboxin
KEGG compound C11255

Properties
Formula: C12H13NO2S
Exact mass: 235.0667
Mol weight: 235.30

Classification
Pesticides > Pesticides > Fungicides > Amide fungicides

Cross-references
CAS: 5234-68-4
PubChem: 13432
ChEBI: 3405
PDB-CCD: CBE[PDBj]
NIKKAJI: J8.823D
